myristoyl-ACP-specific thioesterase (EC 2.3.1.-): catalytic mechanism

Myristoyl acyl carrier protein specific thioesterase (C14ACP-TE) is a lux-specific acyltransferase belonging to the alpha/beta hydrolase family. The acyl transferase is part of the fatty acid reductase system required for aldehyde biosynthesis. It produces fatty acids for the light-emitting reaction catalysed by luciferase in luminescent bacteria. In Vibrio harveyi, C14ACP-TE is responsible for catalysing the transfer or hydrolysis of acyl group from either myristoyl-ACP or myristoyl-CoA to form myristic acid, and for diverting the myristic acid to the bioluminescence pathway, where it undergoes NADPH-dependent reduction and subsequent FMNH2- and O2-dependent oxidation of the corresponding aldehyde, with accompanying emission of light.
Reference protein: Acyl transferase, luxD (P05521) of Vibrio harveyi (Beneckea harveyi)
Reaction: myristoyl-CoA(4-) (CHEBI:57385) + acyl-carrier protein (CHEBI:13534) => myristoyl-[acyl-carrier protein] (CHEBI:50651) + coenzyme A(4-) (CHEBI:57287)

Mechanism proposal 1 (rating 3 of 3): Enzymatic hydrolysis of the thioester bond proceeds using the catalytic triad of Ser 114, Asp 211, and His 241. His 241 activates Ser 114 as a nucleophile by abstracting a proton from the serine hydroxyl as the carbonyl carbon of the substrate is attacked by the nucleophile. His 241 is stabilised by hydrogen bonding to Asp 211 which lowers the pKa of His so that it more willingly accepts a proton. This results in the formation of a tetrahedral transition state which collapses, with the His 241 donating a proton to the first leaving group (CoA), to form the acylenzyme intermediate. The intermediate is subsequently attacked by the activated ACP sulphur as it is deprotonated by His 241 to activate it. This second tetrahedral transition state will collapse resulting in the cleavage of the acyl-enzyme bond and the released Ser 114 will accept a proton from His 241 which regenerates the native state of the active site.
Step 1. His241 abstracts a proton from Ser114 and activates it for nucleophilic attack on the thioester carbonyl of myristoyl-CoA.
Step 2. His241 protonates the sulphur that bridges the CoA extremity and myristoyl which results in the collapse of the tetrahedral intermediate and the cleavage of the S-C bond.
Step 3. His241 deprotonates the the sulphur of ACP which activates it to nucleophilically attack the carbonyl carbon of the acyl-enzyme intermediate.
Step 4. The tetrahedral intermediate collapses resulting in the cleavage of the acyl-enzyme bond which releases Ser 114 which can now accept a proton from His 241.
Chemical components: bimolecular nucleophilic addition, enzyme-substrate complex formation, overall product formed, native state of enzyme regenerated, enzyme-substrate complex cleavage, unimolecular elimination by the conjugate base, intermediate collapse, overall reactant used, intermediate formation, proton transfer
References: Conversion of Serine-114 to Cysteine-114 and the Role of the Active Site Nucleophile in Acyl Transfer by Myristoyl-ACP Thioesterase fromVibrio harveyi† (PMID:8756458); Structure of a Myristoyl-ACP-Specific Thioesterase from Vibrio harveyi (PMID:8068614); An essential histidine residue required for fatty acylation and acyl transfer by myristoyltransferase from luminescent bacteria. (PMID:8120025)

Catalytic residues:
- Asp211 (Asp211 in PDB 1tht chain A, CATH 3.40.50.1820): electrostatic stabiliser, modifies pKa
- Ser114 (Ser114 in PDB 1tht chain A, CATH 3.40.50.1820): covalently attached, nucleofuge, nucleophile, proton acceptor, proton donor
- His241 (His241 in PDB 1tht chain A, CATH 3.40.50.1820): proton acceptor, proton donor
